# Vitamin D5
KEGG compound C18193
Also called: (5Z,7E)-9,10-Secostigmasta-5,7,10(19)-trien-3beta-ol

Properties
  Formula: C29H48O
  Exact mass: 412.3705
  Mol weight: 412.6908

Classification
  Lipids > ST  Sterol lipids > ST03 Secosteroids > ST0304 Vitamin D5 and derivatives

Cross-references
  CAS: 71761-06-3
  PubChem: 96024409
  ChEBI: 33279
  LIPIDMAPS: LMST03040002
  NIKKAJI: J39.466A
